Pathway: tRNA modification
Organism: Geotalea uraniireducens (strain Rf4) (Geobacter uraniireducens)

Class: tRNA modification

Member: tRNA-cytidine(32) 2-sulfurtransferase, gene ttcA (Gura_0711), UniProt A5GBX4, EC 2.8.1.-
  cytidine(32) in tRNA + S-sulfanyl-L-cysteinyl-[cysteine desulfurase] + AH2 + ATP => 2-thiocytidine(32) in tRNA + L-cysteinyl-[cysteine desulfurase] + A + AMP + diphosphate + H(+) [RHEA:57048]
  Cofactors: Mg(2+), [4Fe-4S] cluster
  Location: Cytoplasm
  Evidence for the pathway: by sequence model
